Ortholog: 3-oxocholest-4-en-26-oate---CoA ligase
KEGG ortholog K18688
Symbol: fadD19
EC: 6.2.1.42

## Reactions catalysed
  ATP + Delta4-Dafachronic acid + CoA <=> AMP + Diphosphate + (25S)-3-Oxocholest-4-en-26-oyl-CoA (R10770)
  (25R)-3-Oxocholest-4-en-26-oate + ATP + CoA <=> (25R)-3-Oxocholest-4-en-26-oyl-CoA + AMP + Diphosphate (R13461)

## Pathways
  Steroid degradation (map00984)
  Microbial metabolism in diverse environments (map01120)

## Functional classification
  Enzymes > 6. Ligases > 6.2  Forming carbon-sulfur bonds > 6.2.1  Acid-thiol ligases > 6.2.1.42  3-oxocholest-4-en-26-oate---CoA ligase

## Genes in model organisms
  Mycobacterium tuberculosis H37Rv: fadD19

## Cross-references
  COG: COG0318

## References
  Wilbrink MH et al. FadD19 of Rhodococcus rhodochrous DSM43269, a steroid-coenzyme A ligase essential for degradation of C-24 branched sterol side chains. Appl Environ Microbiol 77:4455-64 (2011) doi:10.1128/AEM.00380-11
